RAN (RAN, member RAS oncogene family)
Homo sapiens, PhosphoSitePlus regulatory sites

Protein type: Cell cycle regulation; G protein; G protein, monomeric; G protein, monomeric, Ran; Motility/polarity/chemotaxis; Nuclear export; Nuclear receptor co-regulator
UniProt: P62826

Modified sites with a known effect (2):
- K134 acetylation: KDRKVKAkSIVFHRK | domain Ras | function: molecular association, regulation | process: cell cycle regulation | protein binding: RCC1 (induced); RANGRF (disrupted) | note: regulates chromosome segregation | PMID 29040603
- S135 phosphorylation: DRKVKAKsIVFHRKK | domain Ras | function: molecular association, regulation; intracellular localization | process: cell cycle regulation | protein binding: RANGAP1 (disrupted); RCC1 (disrupted) | PMID 16930555; 20805321
